A lipid-related gene of Macaca mulatta (LIPID MAPS Proteome Database).

Similarity: Belongs to the nuclear hormone receptor family.
Similarity: Contains nuclear receptor DNA-binding domain.
GO function: ligand-activated sequence-specific DNA binding RNA polymerase II transcription factor activity (IEA); retinoic acid binding (IEA); sequence-specific DNA binding (IEA); steroid hormone receptor activity (IEA); zinc ion binding (IEA)
GO process: anterior/posterior pattern specification (IEA); blood vessel morphogenesis (IEA); fertilization (IEA); forebrain development (IEA); limb development (IEA); maternal placenta development (IEA); negative regulation of cyclin-dependent protein serine/threonine kinase activity (IEA); negative regulation of endothelial cell migration (IEA); negative regulation of endothelial cell proliferation (IEA); negative regulation of transcription from RNA polymerase II promoter (IEA); neuron migration (IEA); placenta blood vessel development (IEA); positive regulation of transcription, DNA-templated (IEA); radial pattern formation (IEA); regulation of transcription involved in lymphatic endothelial cell fate commitment (IEA); skeletal muscle tissue development (IEA); trophoblast giant cell differentiation (IEA)
GO component: nucleus (IEA)
Domains: Nuclear hormone receptor, ligand-binding; Nuclear hormone receptor, ligand-binding, core; Steroid hormone receptor; Transcription factor COUP; Zinc finger, NHR/GATA-type; Zinc finger, nuclear hormone receptor-type

Together, these records describe NR2F2, nuclear receptor subfamily 2, group F, member 2 (Macaca mulatta).